1,2-Dimyristyl-sn-glycerol
KEGG compound C16667
Also called: 1,2-Ditetradecanoyl-sn-glycerol

## Properties
* Formula: C31H60O5
* Exact mass: 512.4441
* Mol weight: 512.80

## Reactions
* Variant-surface-glycoprotein 1,2-dimyristyl-sn-phosphatidylinositol <=> Soluble variant-surface-glycoprotein + 1,2-Dimyristyl-sn-glycerol (R04459, EC 4.6.1.14)

## Classification
* Lipids > GL  Glycerolipids > GL02 Diradylglycerols > GL0201 Diacylglycerols

## Cross-references
* PubChem: 51090991
* ChEBI: 80651
* LIPIDMAPS: LMGL02010321
* PDB-CCD: FAW[PDBj]
* J-GLOBAL: J152.204C
